Pathway figure: Synthetic pathway for preparation of compounds 4a-4 l
Paper: Phthalimide analogs as probable 15-lipoxygenase-1 inhibitors: synthesis, biological evaluation and docking studies. Alireza Aliabadi, et al. Daru. 2015;23(1):36. PMC4509565, Scheme 1

Caption: Synthetic pathway for preparation of compounds 4a-4 l
